microRNA: hsa-miR-124-3p
Species: Homo sapiens
Database: DIANA-TarBase

Experimentally supported targets (102):
CD164, MROH7, USP36, PTPN3, CYTIP, PTPRC, PHIP, PECR, REV1, PCGF5, WIPF2, ITPR3, RAP1GAP2, LMAN1, PLPP6, NAP1L5, FCF1, RNF145, OAS2, CD55, UBE2B, NUMA1, MEIS1, UBTD2, KLHL1,
NCOA4, NREP, CAPNS1, ASPH, ATP6V0A2, CSRP1, SUPT16H, IL21R, SERTAD3, SGPP1, EXTL2, QSER1, ZFP36L2, CNOT11, ENTR1, LRPPRC, CC2D2A, EFCAB14, CDK4, SVIL, HBP1, IRF4, LARP4B, SGPP2, KDM6B,
ANO6, PTBP3, RAPH1, JAG1, EGR1, CMKLR1, RNF11, ARFGEF2, SOS2, VAT1, SOCS3, C7orf25, MMGT1, CDKN1A, SKIL, SERINC2, PIM3, IAPP, SLC35A1, LDLRAP1, COG1, SMPD4, UBE2D4, PIGT, MDM2,
SPRING1, CHRAC1, EMC10, YOD1, PLCB1, ESYT2, LIMCH1, CHD9, MBD6, AGFG1, VLDLR, CNTN1, F11R, KCNK5, ZNF362, WDR6, PCDHA9, RTL8C, CADPS, CCSAP, PIEZO2, PPM1A, UNC119B, ABL1, CC2D1B,
ZNF121, CDK6
